Prospects for pharmacological targeting of pseudokinases
Prospects for pharmacological targeting of pseudokinases. Jennifer E. Kung, et al. Nat Rev Drug Discov. ;18(7):501-526. PMC7813639, F2

a | In normal cells, human epidermal growth factor receptor 3 (HER3) allosterically activates other HER kinases through heterodimerization in a ligand-dependent manner (left panel). Overexpression or mutation of HER3 drives ligand-independent association with its dimerization partners, such as HER2, and activation of signalling pathways that promote tumorigenesis (right panel). b | In normal cells, Janus kinase 2 (JAK2) associates with its cognate receptor at the plasma membrane, and the JAK homology 2 (JH2) pseudokinase domain of JAK2 allosterically inhibits the JH1 kinase domain. This inhibition is relieved upon ligand binding to the receptor, allowing transphosphorylation and activation of the kinase domain (left panel). Mutations in the pseudokinase domain associated with cancers, such as myeloproliferative neoplasms, are believed to disrupt the pseudokinase–kinase domain interaction, causing constitutive activation of the kinase domain (right panel). c | Under normal conditions, kinase suppressor of RAS (KSR) allosterically activates BRAF to promote phosphorylation of MEK and activate mitogen-activated protein kinase (MAPK) signalling. KSR also interacts directly with MEK, and this interaction enhances the allosteric activator function of KSR (left panel). Mutations associated with obesity and insulin resistance impair the ability of KSR to activate the MAPK pathway by disrupting its interactions with MEK and BRAF (right panel). d | Under normal conditions, FAM20A and FAM20C localize to the Golgi apparatus. FAM20A allosterically activates FAM20C, which becomes secreted and phosphorylates extracellular proteins that are important for biomineralization and proper enamel development (left panel). Mutations in FAM20A linked to amelogenesis imperfecta fail to activate FAM20C or promote FAM20C secretion (right panel). e | The transcription factor CCAAT enhancer-binding protein-α (C/EBPα) promotes myeloid cell differentiation. Tribbles homologue 1 (TRIB1) and TRIB2 interact with C/EBPα and the E3 ubiquitin ligase COP1 to mediate ubiquitylation and proteasomal degradation of C/EBPα (left panel). Overexpression of TRIB1 or TRIB2 induces leukaemogenesis by causing excessive degradation of C/EBPα in a COP1-dependent manner (right panel). CRD, cysteine-rich domain; NRG, neuregulin; PI3K, phosphoinositide 3-kinase; STAT, signal transducer and activator of transcription.

Text mining of the figure suggests these Homo sapiens genes: PI3, JAK2, EPOR, GHR, FAM20A, FAM20C, BRAF, FRK, EPO, COP1, TRIB1, TRIB2
